Terpenoid backbone biosynthesis in Geobacter sulfurreducens PCA
Subsystem of Published model iJS747, a genome-scale metabolic model of Geobacter sulfurreducens PCA. It holds 3 reactions and 1 gene.
The model file names no subsystems; reactions are grouped by the subsystem or pathway that their identifiers have in BiGG, VMH, KEGG or MetaCyc, so a group may be only a fragment of its pathway.

reaction | equation | compartment | EC | gene rule | PMID
geranylgeranyltranstransferase | ggdp + ipdp → pendp + ppi | cytoplasm | 2.5.1.81 | GSU1317 | -
trans-pentaprenyltranstransferase | ipdp + pendp → hexdp + ppi | cytoplasm | 2.5.1.- | GSU1317 | -
trans-octaprenyltranstransferase | ipdp + octdp → nondp + ppi | cytoplasm | - | GSU1317 | -